Organism: Homo sapiens
Category: Metabolite Pathway / Metabolic

## Description
Busulfan is a drug that is not metabolized by the human body as determined by current research and biotransformer analysis. Busulfan passes through the liver and is then excreted from the body mainly through the kidney.

## Proteins
Solute carrier organic anion transporter family member 1B1 (SLCO1B1, Q9Y6L6)

## Compounds and other labels in the diagram
Busulfan; Liver

## References
PMID 29126136, PMID 10358072, PMID 10601278, PMID 10644574

Pathway: Busulfan Drug Metabolism (SMP0130682, PW132350)